EC 2.7.1.127: inositol-trisphosphate 3-kinase (BRENDA) (part 6 of 8)
Reaction: ATP + 1D-myo-inositol 1,4,5-trisphosphate = ADP + 1D-myo-inositol 1,3,4,5-tetrakisphosphate

Source tissue:
- ITPKA is expressed in a broad range of tumor types but shows limited expression in normal cells. ITPKA enzyme expression analysis, overview; Homo sapiens [Windhorst 2017]
- cells positive for ITPKC in the studied tissues express either a multicilium (tracheal and bronchial epithelia, brain ependymal cells), microvilli forming a brush border (small and large intestine, and kidney proximal tubule cells) or a flagellum (spermatozoa), suggesting a role for ITPKC either in the development or the function of these specialized cellular structures. Tissue expression and localization study, overview; Mus musculus [Scoumanne 2016b]
- enzyme activity determined in cell homogenates with Ins(1,4,5)P3 and ATP as substrate is generally very low compared to Ins(1,4,5)P3 5-phosphatase, EC 3.1.3.56, except in a few tissues such as brain, testis, thymus or intestine; Homo sapiens, Rattus norvegicus, Mus musculus [Erneux 2016]
- enzyme activity determined in cell homogenates with Ins(1,4,5)P3 and ATP as substrate is generally very low compared to Ins(1,4,5)P3 5-phosphatase, EC 3.1.3.56, except in a few tissues such as brain, testis, thymus or intestine. Itpkb and Itpkc are widespread expressed in many different tissues and cell lines; Rattus norvegicus, Homo sapiens, Mus musculus [Erneux 2016]
- enzyme tissue expression analysis by immunohistochemic analysis and situ hybridization. Cells positive for ITPKC express either a multicilium (tracheal and bronchial epithelia, brain ependymal cells), microvilli forming a brush border (small and large intestine, and kidney proximal tubule cells) or a flagellum (spermatozoa); Mus musculus [Scoumanne 2016a]
- isoenzyme C is not found in brain; Homo sapiens [Irvine 2001]
- isoenzymes A and B are specifically expressed in different tissues and cells, expression pattern; Homo sapiens, Rattus norvegicus [Vanweyenberg 1995]
- isozyme ITPKA is mainly expressed in neurons of the central nervous system and is also overexpressed in tumor cells; Mus musculus [Blechner 2020]
- tissue-dependent expression of isozyme IP3-3KB; Mus musculus [Hascakova-Bartova 2004]
- ubiquitous tissue expression of isozyme Itpkb, the Itpkb protein contributes mainly to the majority of the Ins(1,4,5)P3 3-kinase activity in resting T and B lymphocytes as well as in neutrophils and mast cells; Mus musculus [Pouillon 2013]
- widespread tissue distribution of isoform B; Rattus norvegicus [Millard 2000]
- A-549 cell; Homo sapiens [Windhorst 2009]
- amygdala (IP3K-A expression is highly enriched in the central nucleus of the amygdala (CeA), which plays a pivotal role in the processing and expression of emotional phenotypes in mammals. P3K-A is primarily expressed in neurons rather than glia in the amygdala. In the CeA, IP3K-A primarily colocalizes with GAD67-positive GABAergic interneurons, whereas most IP3K-A in the BLA is in CAMKIIalpha-positive excitatory pyramidal neurons); Mus musculus [Chung 2016b]
- aorta (smooth muscle); Sus scrofa [Yamaguchi 1987]
- aorta smooth muscle; Sus scrofa [Yamaguchi 1988]
- astrocyte (cerebral cortex astrocytes, isoform B); Rattus norvegicus [Communi 1999]
- astrocyte (highest expression of recombinant isoenzyme A in astrocytes of hippocampal cultures transfected with isoenzyme A); Rattus norvegicus [Schell 2001]
- astrocytoma cell; Homo sapiens [Erneux 2016]
- astrocytoma cell (1321N1 cells, isoform B); Homo sapiens [Communi 1999]
- B-lymphocyte; Mus musculus [Pouillon 2013]
- blood platelet; Rattus norvegicus, Homo sapiens [Erneux 2016, Balabin 2016]
- brain; Rattus norvegicus, Bos taurus, Homo sapiens, Sus scrofa, Mus musculus [Irvine 1986, Johanson 1988, Lee 1990, Takazawa 1990, Takazawa 1988, Takazawa 1989a, Takazawa 1989b, Choi 1997, Shin 1995, Vanweyenberg 1995, Communi 1999, Brehm 2004, Kwon 2003, Xia 2005, Sun 2006, Kim 2009, Erneux 2016, Scoumanne 2016a, Stygelbout 2014, Scoumanne 2016b, Choi 2018, Chung 2016b]
- brain (IP3K-A); Homo sapiens [Mayr 2007]
- brain (ITPKA is mainly expressed in pyramidal cells of the hippocampal CA1 region and granule cells of the dentate gyrus); Mus musculus [Blechner 2020]
- brain (InsP3 3-kinase A and B mRNA); Rattus norvegicus [Vanweyenberg 1995]
- brain (Itpka is particularly active in neurons of the hippocampus and cerebellum); Homo sapiens, Rattus norvegicus, Mus musculus [Erneux 2016]
- brain (Itpkb protein level is increased in the cerebral cortex of most patients with Alzheimer's disease compared with control subjects); Homo sapiens [Erneux 2016]
- brain (cortex); Rattus norvegicus [Hansen 1986, Communi 1997]
- brain (cortical astrocytes, isoform B); Rattus norvegicus [Communi 1999]
- brain (distribution in different anatomic regions of brain); Bos taurus [Takazawa 1988]
- brain (high expression level in pyramidal neurons of the CA1 region and the dentate gyrus of the hippocampus); Homo sapiens [Windhorst 2017]
- brain (higher expression of isozyme IP3-3KB); Mus musculus [Hascakova-Bartova 2004]
- brain (isoenzyme A is the major isoform present in neuronal cells); Homo sapiens, Rattus norvegicus [Communi 1997]
- brain (isoform A); Rattus norvegicus [Woodring 1997, Schell 2001]
- brain (isoform C); Rattus norvegicus [Nalaskowski 2003]
- brain (isozymes IP33K-A, IP33K-B, and IP33K-C); Rattus norvegicus [Xia 2005]
- brain (primary hippocampal and corical cultures); Rattus norvegicus [Resnick 2005]
- brain stem; Rattus norvegicus [Collin 1998]
- breast cancer cell; Homo sapiens [Windhorst 2017]
- bronchial epithelial cell; Mus musculus [Scoumanne 2016b]
- Caco-2 cell; Mus musculus [Blechner 2020]
- caecum; Mus musculus [Scoumanne 2016a]
- carcinoma cell; Rattus norvegicus, Homo sapiens, Mus musculus [Erneux 2016, Schroeder 2013, Windhorst 2017, Blechner 2020]
- cell culture; Rattus norvegicus [Resnick 2005]
- cell culture (Enzymes and their fragments expressed in Escherichia coli.); Rattus norvegicus [Mayr 2007]
- cell culture (Enzymes expressed in Escherichia coli); Gallus gallus [Mayr 2007]
- cell culture (cloning and expression in Escherichia coli); Homo sapiens [Mayr 2007]
- central nervous system; Mus musculus [Jia 2008, Blechner 2020]
- cervical spine; Mus musculus [Koester 2016]
- colonic cancer cell; Homo sapiens [Windhorst 2017]
- dendritic cell; Mus musculus [Kim 2009]
- dentate gyrus; Mus musculus [Blechner 2020]
- embryonic stem cell (Itpkb protein level is increased upon differentiation of human embryonic stem cells); Homo sapiens [Erneux 2016]
- ependymal cell; Mus musculus [Scoumanne 2016a]
- ependymocyte (brain); Mus musculus [Scoumanne 2016b]
- epididymis (low expression level); Mus musculus [Scoumanne 2016a]
- epithelium (isozyme IP33K-C); Rattus norvegicus [Xia 2005]
- epithelium (tracheal and bronchial, multiciliated tracheal epithelial cells); Mus musculus [Scoumanne 2016a]
- erythrocyte; Meleagris gallopavo, Gallus gallus [Morris 1987, Mayr 2005]
- forebrain; Mus musculus [Choi 2018, Chung 2016b]
- forebrain (enzyme expression is highly enriched in the central nucleus of the amygdala); Mus musculus [Chung 2016a]
- FRTL-5 cell (thyroid cells); Rattus norvegicus [Takazawa 1995]
- glioma cell (human glioma cell line HTB-138, InsP3 3-kinase B mRNA); Homo sapiens [Vanweyenberg 1995]
- granule cell; Mus musculus [Blechner 2020]
- H-1299 cell; Homo sapiens [Schroeder 2013]
- heart (InsP3 3-kinase B mRNA); Rattus norvegicus [Vanweyenberg 1995]
- heart (isoform C); Rattus norvegicus [Nalaskowski 2003]
- heart (isozymes IP33K-B, and IP33K-C); Rattus norvegicus [Xia 2005]
- hematopoietic stem cell (inositol trisphosphate 3-kinase B gene is expressed in all hematopoietic stem/progenitor cell populations); Mus musculus [Jia 2008]
- Hep-G2 cell; Homo sapiens [Windhorst 2009]
- hepatocyte (primary); Rattus norvegicus [Resnick 2005]
- hepatocyte (vasopressin-stimulated cells); Rattus norvegicus [Hansen 1986]
- hippocampal cell line; Rattus norvegicus [Kim 2009]
- hippocampus; Mus musculus, Homo sapiens [Koester 2016, Chung 2016a, Windhorst 2017, Blechner 2020, Choi 2018]
- hippocampus (dendritic spines); Rattus norvegicus [Erneux 2016]
- hippocampus (endogenous isoenzyme A is localized to the dentritic spines of pyramidal neurons in primary hippocampal cultures from neonatal rats, highest expression of recombinant isoenzyme A in astrocytes); Rattus norvegicus [Schell 2001]
- HL-60 cell (non-differentiated promyelocytic-leukaemia cell line, InsP3 3-kinase B mRNA); Homo sapiens [Vanweyenberg 1995]
- HMEpC cell; Homo sapiens [Windhorst 2009]
- IMR-90 cell; Homo sapiens [Windhorst 2009]
- intestine; Rattus norvegicus, Homo sapiens, Mus musculus [Erneux 2016]
- iris sphincter muscle; Bos taurus [Wang 1995]
- kidney; Mus musculus [Scoumanne 2016a, Scoumanne 2016b]
- kidney (isoform C, low expression); Rattus norvegicus [Nalaskowski 2003]
- large intestine; Mus musculus [Scoumanne 2016b]
- large intestine (high expression level); Mus musculus [Scoumanne 2016a]
- liver; Rattus norvegicus, Mus musculus [Hansen 1986, Irvine 1986, Resnick 2005, Scoumanne 2016a]
- liver (isoform C, low expression); Rattus norvegicus [Nalaskowski 2003]
- liver cancer cell; Homo sapiens [Windhorst 2017]
- lung; Mus musculus [Scoumanne 2016a, Scoumanne 2016b]
- lung (higher expression of isozyme IP3-3KB); Mus musculus [Hascakova-Bartova 2004]
- lung (isoform C, low expression); Rattus norvegicus [Nalaskowski 2003]
- lung (isozyme IP33K-B); Rattus norvegicus [Xia 2005]
- lung (predominant expression of InsP3 3-kinase B mRNA in lung); Rattus norvegicus [Vanweyenberg 1995]
- lung cancer cell; Homo sapiens, Mus musculus [Windhorst 2017, Blechner 2020]
- mast cell; Mus musculus [Pouillon 2013]
- MCF-7 cell; Homo sapiens [Windhorst 2009]
- MDA-MB-231 cell; Homo sapiens [Windhorst 2009]
- MeVo cell; Homo sapiens [Nalaskowski 2006, Windhorst 2009]
- NCI-H1299 cell; Homo sapiens [Nalaskowski 2006, Windhorst 2009]
- NCI-H1299 cell (high expression); Homo sapiens [Windhorst 2017]
- neuroblastoma cell line (human cell line SH-SY5Y, InsP3 3-kinase B mRNA); Homo sapiens [Vanweyenberg 1995]
- neuron; Homo sapiens, Mus musculus, Rattus norvegicus [Windhorst 2009, Kim 2009]
- neuron (aberrantly sustained neuronal activity down-regulates the expression of IP3K A in vivo and in cultured neurons); Rattus norvegicus [Sun 2006]
- neuron (endogenous isoenzyme A is localized to the dentritic spines of pyramidal neurons in primary hippocampal cultures); Rattus norvegicus [Schell 2001]
- neuron (hippocampal neuron); Homo sapiens [Windhorst 2012]
- neuron (in mature neurons, ITPKA accumulates at postsynaptic densities (PSDs), where the protein is bound to F-actin); Mus musculus [Blechner 2020]
- neuron (in the CeA, IP3K-A primarily colocalizes with GAD67-positive GABAergic interneurons, whereas most IP3K-A in the BLA is in CAMKIIalpha-positive excitatory pyramidal neurons); Mus musculus [Chung 2016b]
- neuron (isozyme IP3K-A is enriched in dendritic spines of mature neurons); Mus musculus [Chung 2016a]
- neuron (isozyme inositol-1,4,5-trisphosphate-3-kinase-A is a neuron-specific, actin bundling protein concentrated at dendritic spines); Mus musculus [Koester 2016]
- neuron (localized to the post-dendritic spines of neurons. Itpka is particularly active in neurons of the hippocampus and cerebellum); Homo sapiens, Rattus norvegicus, Mus musculus [Erneux 2016]
- neuron (neuron-specific isozyme); Homo sapiens [Schroeder 2013]
- neuron (pyramidal, in neurons, ITPKA is concentrated at postsynaptic densities (PSD) of hippocampal dendritic spines); Homo sapiens [Windhorst 2017]
- neutrophil; Mus musculus [Pouillon 2013]
- NRK-52E cell; Rattus norvegicus [Nalaskowski 2006]
- oocyte; Xenopus sp., Xenopus laevis [Irvine 1986, Hague 1999]
- osteosarcoma cell; Homo sapiens [Wei 2016]
- pancreas; Rattus norvegicus [Irvine 1986]
- pancreatic cancer cell; Homo sapiens [Windhorst 2017]
- PC-12 cell; Rattus norvegicus [Erneux 2016, Koenig 2015]
- peritoneal macrophage; Cavia porcellus [Kimura 1987]
- pheochromocytoma cell; Rattus norvegicus [Koenig 2015]
- platelet; Homo sapiens [Communi 1994, Lin 1993]
- prostate gland cancer cell; Homo sapiens [Windhorst 2017]
- proximal tubule; Mus musculus [Scoumanne 2016a]
- pyramidal neuron; Mus musculus [Blechner 2020]
- RBL-2H3 cell (mast cell); Rattus norvegicus [Stokes 2006]
- renal proximal tubule cell; Mus musculus [Scoumanne 2016b]
- RINm5F cell (insulin-secreting); Rattus norvegicus [Biden 1987]
- salivary gland; Mus musculus [Scoumanne 2016a]
- SAOS-2 cell; Homo sapiens [Wei 2016]
- SK-BR-3 cell; Homo sapiens [Windhorst 2009]
- skeletal muscle; Calyptocephallela gayi [Carrasco 1995]
- skin cancer cell; Homo sapiens [Windhorst 2017]
- skin fibroblast cell line; Homo sapiens [Windhorst 2009]
- small cell lung cancer cell; Homo sapiens [Windhorst 2017]
- small intestine; Mus musculus [Scoumanne 2016a, Scoumanne 2016b]
- smooth muscle (aortic); Sus scrofa [Yamaguchi 1987]
- smooth muscle aortic; Sus scrofa [Yamaguchi 1988]
- sperm cell; Mus musculus [Scoumanne 2016a]
- spermatozoon; Mus musculus [Scoumanne 2016b]
- spermatozoon (epididymal spermatozoa); Mus musculus [Scoumanne 2016a]
- spleen; Mus musculus [Miller 2009, Pouillon 2013, Scoumanne 2016a]
- stomach; Mus musculus [Scoumanne 2016a]
- T-47D cell; Homo sapiens [Nalaskowski 2006, Windhorst 2009]
- T-cell; Mus musculus [Pouillon 2013]
- T-lymphocyte; Mus musculus [Pouillon 2013]
- testicular cancer cell; Homo sapiens [Windhorst 2017]
- testis; Homo sapiens, Mus musculus, Rattus norvegicus [Windhorst 2009, Jia 2008, Erneux 2016]
- testis (IP3K-A is identified mainly in brain and testis and shows an exclusive F-actin localization); Homo sapiens [Mayr 2007]
- testis (InsP3 3-kinase A and B mRNA); Rattus norvegicus [Vanweyenberg 1995]
- testis (high expression level); Rattus norvegicus, Mus musculus [Erneux 2016, Scoumanne 2016a]
- testis (isoform C); Rattus norvegicus [Nalaskowski 2003]
- testis (isozymes IP33K-A, IP33K-B, and IP33K-C); Rattus norvegicus [Xia 2005]
- thymocyte; Mus musculus [Wen 2004, Pouillon 2013]
- thymus; Mus musculus, Rattus norvegicus, Homo sapiens [Pouillon 2013, Erneux 2016, Scoumanne 2016a]
- thymus (higher expression of isozyme IP3-3KB); Mus musculus [Hascakova-Bartova 2004]
- thymus (isolation of a cDNA clone encoding InsP3 3-kinase B from a thymus cDNA library); Rattus norvegicus [Vanweyenberg 1995]
- thymus (isozyme IP33K-B); Rattus norvegicus [Xia 2005]
- thyroid cancer cell; Homo sapiens [Windhorst 2017]
- tongue (isozyme IP33K-C); Rattus norvegicus [Xia 2005]
- tongue (strongest expression of isoform C in tongue epithelium); Rattus norvegicus [Nalaskowski 2003]
- trachea; Mus musculus [Scoumanne 2016b]
- trachea (low expression level); Mus musculus [Scoumanne 2016a]
- tracheal epithelium (MTEC); Mus musculus [Scoumanne 2016b]
- uterine cancer cell; Homo sapiens [Windhorst 2017]

Post-translational modification:
- the enzyme is cleaved at the Asp-Pro clusters, residues 610, 617, and 765, at low pH and different temperatures producing 7 enzyme fragments of 17.4-82.3 kDa of the full-length enzyme of about 100 kDa, overview; Rattus norvegicus [Brehm 2004]
- phosphoprotein; Rattus norvegicus [Communi 1997]
- phosphoprotein (isoform inositol 1,4,5-trisphosphate 3-kinase A is phosphorylated at residue Ser119 by protein kinase A, leading to a significant reduction of microtubule binding affinity); Rattus norvegicus [Lee 2012]
- phosphoprotein (isoforms A and B are differentially regulated via phosphorylation by protein kinase C and the cAMP-dependent protein kinase, potential phosphorylation sites); Rattus norvegicus [Woodring 1997]
- phosphoprotein (phosphorylation activates the activity of isozyme Itpka); Rattus norvegicus [Erneux 2016]
- phosphoprotein (phosphorylation has a regulatory function, protein kinase C inactivates the enzyme by phosphorylating the enzyme at Ser175, cAMP-dependent protein kinase activates the enzyme by phosphorylating Ser109, simultaneous phosphorylation at Ser109 and Ser175 also inactivates the enzyme, Ca2+/CaM-dependent kinase II activates the enzyme by phosphorylation of a Thr residue); Rattus norvegicus [Xia 2005]
- phosphoprotein (phosphorylation has a regulatory function, protein kinase C inactivates the enzyme by phosphorylating the enzyme at a Ser residue, cAMP-dependent protein kinase activates the enzyme by phosphorylating a Ser residue, Ca2+/CaM-dependent kinase II activates the enzyme by phosphorylation of a Thr residue); Sus scrofa [Xia 2005]
- phosphoprotein (phosphorylation has a regulatory function, protein kinase C inactivates the enzyme by phosphorylating the enzyme at a serine residue, cAMP-dependent protein kinase activates the enzyme by phosphorylating at a serine residue, Ca2+/CaM-dependent kinase II activates the enzyme by phosphorylation of Thr311); Homo sapiens [Xia 2005]
- phosphoprotein (phosphorylation of Thr-311 by CaM kinase II results in 8-10fold enzyme activation in the presence of 0.01 mM free Ca2+ and 0.002 mM calmodulin and in a 25fold increase in sensitivity to the Ca2+/calmodulin complex); Homo sapiens [Communi 1997]
- phosphoprotein (phosphorylation of enzyme by calmodulin kinase II and protein kinase C added together results in a maximal 60-70fold activation, distinct sites are phosphorylated independently by both protein kinases, prevented by the CaM kinase II inhibitors KN-93, KN-62 and the protein kinase C inhibitor calphostin C); Homo sapiens, Rattus norvegicus [Communi 1999]
- proteolytic modification (Itpka undergoes proteolysis in intact cells, leading to the accumulation of a stable C-terminal domain of 83 kDa to the endoplasmic reticulum, incubation of Itpka at 37°C for 30 min totally destroys Ins(1,4,5)P3 3-kinase activity unless the enzyme is mixed with 0.1% SDS); Rattus norvegicus [Erneux 2016]
- proteolytic modification (Itpkb is very sensitive to proteolysis); Rattus norvegicus, Homo sapiens, Mus musculus [Erneux 2016]
- proteolytic modification (isozyme IP3-3KB is sensitive to proteolysis at the N-terminus generating active fragments of lower molecular mass); Mus musculus [Hascakova-Bartova 2004]

References:
[Hansen 1986] Hansen, C.A.; Mah, S.; Williamson, J.R. Formation and metabolism of inositol 1,3,4,5-tetrakisphosphate in liver (1986), J. Biol. Chem., 261, 8100-8103.
[Irvine 1986] Irvine, R.F.; Letcher, A.J.; Heslop, J.P.; Berridge, M.J. The inositol tris/tetrakisphosphate pathway--demonstration of Ins(1,4,5)P3 3-kinase activity in animal tissues (1986), Nature, 320, 631-634.
[Communi 1994] Communi, D.; Vanweyenberg, V.; Erneux, C. Purification and biochemical properties of a high-molecular-mass inositol 1,4,5-trisphosphate 3-kinase isoenzyme in human platelets (1994), Biochem. J., 298, 669-673.
[Lin 1993] Lin, A.; Wallace, R.W.; Barnes, S. Purification and properties of a human platelet inositol 1,4,5-trisphosphate 3-kinase (1993), Arch. Biochem. Biophys., 303, 412-420.
[Johanson 1988] Johanson, R.A.; Hansen, C.A.; Williamson, J.R. Purification of D-myo-inositol 1,4,5-trisphosphate 3-kinase from rat brain (1988), J. Biol. Chem., 263, 7465-7471.
[Lee 1990] Lee, S.Y.; Sim, S.S.; Kim, J.W.; Moon, K.H.; Kim, J.H.; Rhee, S.G. Purification and properties of D-myo-inositol 1,4,5-trisphosphate 3-kinase from rat brain. Susceptibility to calpain (1990), J. Biol. Chem., 265, 9434-9440.
[Takazawa 1990] Takazawa, K.; Lemos, M.; Delvaux, A.; Lejeune, C.; Dumont, J.E.; Erneux, C. Rat brain inositol 1,4,5-trisphosphate 3-kinase. Ca2(+)-sensitivity, purification and antibody production (1990), Biochem. J., 268, 213-217.
[Takazawa 1988] Takazawa, K.; Passareiro, H.; Dumont, J.E.; Erneux, C. Ca2+/calmodulin-sensitive inositol 1,4,5-trisphosphate 3-kinase in rat and bovine brain tissues (1988), Biochem. Biophys. Res. Commun., 153, 632-641.
[Biden 1987] Biden, T.J.; Comte, M.; Cox, J.A.; Wollheim, C.B. Calcium-calmodulin stimulates inositol 1,4,5-trisphosphate kinase activity from insulin-secreting RINm5F cells (1987), J. Biol. Chem., 262, 9437-9440.
[Takazawa 1989a] Takazawa, K.; Erneux, C. Inhibition of inositol 1,4,5-trisphosphate by heparin: basal and Ca2+/calmodulin-stimulated activity (1989), Biochem. J., 261, 1059.
[Takazawa 1989b] Takazawa, K.; Passareiro, H.; Dumont, J.E.; Erneux, C. Purification of bovine brain inositol 1,4,5-trisphosphate 3-kinase. Identification of the enzyme by sodium dodecyl sulphate/polyacrylamide-gel electrophoresis (1989), Biochem. J., 261, 483-488.
[Yamaguchi 1988] Yamaguchi, K.; Hirata, M.; Kuriyama, H. Purification and characterization of inositol 1,4,5-trisphosphate 3-kinase from pig aortic smooth muscle (1988), Biochem. J., 251, 129-134.
[Yamaguchi 1987] Yamaguchi, K.; Hirata, M.; Kuriyama, H. Calmodulin activates inositol 1,4,5-trisphosphate 3-kinase activity in pig aortic smooth muscle (1987), Biochem. J., 244, 787-791.
[Morris 1987] Morris, A.J.; Downes, C.P.; Harden, T.K.; Michell, R.H. Turkey erythrocytes possess a membrane-associated inositol 1,4,5-trisphosphate 3-kinase that is activated by Ca2+ in the presence of calmodulin (1987), Biochem. J., 248, 489-493.
[Kimura 1987] Kimura, Y.; Hirata, M.; Yamaguchi, K.; Koga, T. Activation by calmodulin of inositol-1,4,5-trisphosphate 3-kinase in guinea pig peritoneal macrophages (1987), Arch. Biochem. Biophys., 257, 363-369.
[Collin 1998] Collin, T. Serotonin induces an increase in D-myo-inositol (1,4,5)-trisphosphate 3-kinase activity in rat brainstem slices (1998), Neurosci. Lett., 255, 67-70.
[Carrasco 1995] Carrasco, M.A.; Figueroa, S. Inositol 1,4,5-trisphosphate 3-kinase activity in frog skeletal muscle (1995), Comp. Biochem. Physiol. B, 110, 747-753.
[Choi 1997] Choi, G.; Chang, Y.T.; Chung, S.K.; Choi, K.Y. Molecular interactions of all possible regioisomers of synthetic myo-inositol phosphates with inositol 1,4,5-trisphosphate 3-kinase (1997), Bioorg. Med. Chem. Lett., 7, 2709-2714.
[Shin 1995] Shin, Y.S.; Choi, G.; Choi, K.Y. Overexpression, purification and characterization of inositol 1,4,5-triphosphate 3-kinase from rat brain (1995), Mol. Cells, 5, 348-353.
[Wang 1995] Wang, X.L.; Akhtar, R.A.; Abdel-Latif, A.A. Purification and properties of D-myo-inositol 1,4,5-trisphosphate 3-kinase from bovine iris sphincter smooth muscle: effects of protein phosphorylation in vitro and in intact muscle (1995), Biochem. J., 308, 1009-1016.
[Vanweyenberg 1995] Vanweyenberg, V.; Communi, D.; D'Santos, C.S.; Erneux, C. Tissue- and cell-specific expression of Ins(1,4,5)P3 3-kinase isoenzymes (1995), Biochem. J., 306, 429-435.
[Irvine 2001] Irvine, R.F.; Schell, M.J. Back in the water: The return of the inositol phosphates (2001), Nat. Rev. Mol. Cell Biol., 2, 327-338.
[Takazawa 1995] Takazawa, K.; Go, M.; Endo, T.; Erneux, C.; Onaya, T. Inositol 1,4,5-trisphosphate 3-kinase activity in FRTL-5 cells: regulation of the enzyme activity by TSH (1995), J. Endocrinol., 144, 527-532.
[Hague 1999] Hague, F.; Matifat, F.; Brule, G.; Collin, T. The inositol (1,4,5)-trisphosphate 3-kinase of Xenopus oocyte is activated by CaMKII and involved in the regulation of InsP3-mediated Ca2+ release (1999), FEBS Lett., 449, 71-74.
[Communi 1997] Communi, D.; Vanweyenberg, V.; Erneux, C. D-myo-inositol 1,4,5-trisphosphate 3-kinase A is activated by receptor activation through a calcium:calmodulin-dependent protein kinase II phosphorylation mechanism (1997), EMBO J., 16, 1943-1952.
[Millard 2000] Millard, T.H.; Cullen, P.J.; Banting, G. Effects of elevated expression of inositol 1,4,5-trisphosphate 3-kinase B on Ca2+ homoeostasis in HeLa cells (2000), Biochem. J., 352, 709-715.
[Communi 1999] Communi, D.; Dewaste, V.; Erneux, C. Calcium-calmodulin-dependent protein kinase II and protein kinase C-mediated phosphorylation and activation of D-myo-inositol 1,4, 5-trisphosphate 3-kinase B in astrocytes (1999), J. Biol. Chem., 274, 14734-14742.
[Woodring 1997] Woodring, P.J.; Garrison, J.C. Expression, purification, and regulation of two isoforms of the inositol 1,4,5-trisphosphate 3-kinase (1997), J. Biol. Chem., 272, 30447-30454.
[Schell 2001] Schell, M.J.; Erneux, C.; Irvine, R.F. Inositol 1,4,5-trisphosphate 3-kinase A associates with F-actin and dendritic spines via its N terminus (2001), J. Biol. Chem., 276, 37537-37546.
[Nalaskowski 2003] Nalaskowski, M.M.; Bertsch, U.; Fanick, W.; Stockebrand, M.C.; Schmale, H.; Mayr, G.W. Rat inositol 1,4,5-trisphosphate 3-kinase C is enzymatically specialized for basal cellular inositol trisphosphate phosphorylation and shuttles actively between nucleus and cytoplasm (2003), J. Biol. Chem., 278, 19765-19776.
[Hascakova-Bartova 2004] Hascakova-Bartova, R.; Pouillon, V.; Dewaste, V.; Moreau, C.; Jacques, C.; Banting, G.; Schurmans, S.; Erneux, C. Identification and subcellular distribution of endogenous Ins(1,4,5)P(3) 3-kinase B in mouse tissues (2004), Biochem. Biophys. Res. Commun., 323, 920-925.
[Brehm 2004] Brehm, M.A.; Schreiber, I.; Bertsch, U.; Wegner, A.; Mayr, G.W. Identification of the actin-binding domain of Ins(1,4,5)P3 3-kinase isoform B (IP3K-B) (2004), Biochem. J., 382, 353-362.
[Kwon 2003] Kwon, Y.U.; Im, J.; Choi, G.; Kim, Y.S.; Choi, K.Y.; Chung, S.K. Synthesis of three enantiomeric pairs of scyllo-inositol phosphate and molecular interactions between all possible regioisomers of scyllo-inositol phosphate and inositol 1,4,5-trisphosphate 3-kinase (2003), Bioorg. Med. Chem. Lett., 13, 2981-2984.
[Xia 2005] Xia, H.J.; Yang, G. Inositol 1,4,5-trisphosphate 3-kinases: functions and regulations (2005), Cell Res., 15, 83-91.
[Mayr 2005] Mayr, G.W.; Windhorst, S.; Hillemeier, K. Antiproliferative plant and synthetic polyphenolics are specific inhibitors of vertebrate inositol-1,4,5-trisphosphate 3-kinases and inositol polyphosphate multikinase (2005), J. Biol. Chem., 280, 13229-13240.
[Wen 2004] Wen, B.G.; Pletcher, M.T.; Warashina, M.; Choe, S.H.; Ziaee, N.; Wiltshire, T.; Sauer, K.; Cooke, M.P. Inositol (1,4,5) trisphosphate 3 kinase B controls positive selection of T cells and modulates Erk activity (2004), Proc. Natl. Acad. Sci. USA, 101, 5604-5609.
[Resnick 2005] Resnick, A.C.; Snowman, A.M.; Kang, B.N.; Hurt, K.J.; Snyder, S.H.; Saiardi, A. Inositol polyphosphate multikinase is a nuclear PI3-kinase with transcriptional regulatory activity (2005), Proc. Natl. Acad. Sci. USA, 102, 12783-12788.
[Nalaskowski 2006] Nalaskowski, M.M.; Windhorst, S.; Stockebrand, M.C.; Mayr, G.W. Subcellular localisation of human inositol 1,4,5-trisphosphate 3-kinase C: species-specific use of alternative export sites for nucleo-cytoplasmic shuttling indicates divergent roles of the catalytic and N-terminal domains (2006), Biol. Chem., 387, 583-593.
[Stokes 2006] Stokes, A.J.; Shimoda, L.M.; Lee, J.W.; Rillero, C.; Chang, Y.; Turner, H. FceRI control of Ras via inositol (1,4,5) trisphosphate 3-kinase and inositol tetrakisphosphate (2006), Cell. Signal., 18, 640-651.
[Sun 2006] Sun, W.; Kang, Y.; Kim, I.H.; Kim, E.H.; Rhyu, I.J.; Kim, H.; Kim, H. Inhibition of rat brain inositol 1,4,5-trisphosphate 3-kinase A expression by kainic acid (2006), Neurosci. Lett., 392, 181-186.
[Mayr 2007] Mayr, G.W.; Windhorst, S.; Hillemeier, K. Antiproliferative plant and synthetic polyphenolics are specific inhibitors of vertebrate inositol-1,4,5-trisphosphate 3-kinases and inositol polyphosphate multikinase. [Erratum to document cited in CA143:003106] (2007), J. Biol. Chem., 282, 35424.
[Windhorst 2009] Windhorst, S.; Fliegert, R.; Blechner, C.; Mollmann, K.; Hosseini, Z.; Gunther, T.; Eiben, M.; Chang, L.; Lin, H.Y.; Fanick, W.; Schumacher, U.; Brandt, B.; Mayr, G.W. Inositol-1,4,5-trisphosphate-3-kinase-A is a new cell motility-promoting protein that increases the metastatic potential of tumour cells by two functional activities (2009), J. Biol. Chem., 285, 5541-5554.
[Miller 2009] Miller, A.T.; Beisner, D.R.; Liu, D.; Cooke, M.P. Inositol 1,4,5-trisphosphate 3-kinase B is a negative regulator of BCR signaling that controls B cell selection and tolerance induction (2009), J. Immunol., 182, 4696-4704.
[Kim 2009] Kim, I.H.; Park, S.K.; Hong, S.T.; Jo, Y.S.; Kim, E.J.; Park, E.H.; Han, S.B.; Shin, H.S.; Sun, W.; Kim, H.T.; Soderling, S.H.; Kim, H. Inositol 1,4,5-trisphosphate 3-kinase a functions as a scaffold for synaptic Rac signaling (2009), J. Neurosci., 29, 14039-14049.
[Jia 2008] Jia, Y.; Loison, F.; Hattori, H.; Li, Y.; Erneux, C.; Park, S.Y.; Gao, C.; Chai, L.; Silberstein, L.E.; Schurmans, S.; Luo, H.R. Inositol trisphosphate 3-kinase B (InsP3KB) as a physiological modulator of myelopoiesis (2008), Proc. Natl. Acad. Sci. USA, 105, 4739-4744.
[Windhorst 2012] Windhorst, S.; Minge, D.; Baehring, R.; Hueser, S.; Schob, C.; Blechner, C.; Lin, H.Y.; Mayr, G.W.; Kindler, S. Inositol-1,4,5-trisphosphate 3-kinase A regulates dendritic morphology and shapes synaptic Ca2+ transients (2012), Cell. Signal., 24, 750-757.
[Lee 2012] Lee, D.; Lee, H.W.; Hong, S.; Choi, B.I.; Kim, H.W.; Han, S.B.; Kim, I.H.; Bae, J.Y.; Bae, Y.C.; Rhyu, I.J.; Sun, W.; Kim, H. Inositol 1,4,5-trisphosphate 3-kinase A is a novel microtubule-associated protein: PKA-dependent phosphoregulation of microtubule binding affinity (2012), J. Biol. Chem., 287, 15981-15995.
[Pouillon 2013] Pouillon, V.; Maréchal, Y.; Frippiat, C.; Erneux, C.; Schurmans, S. Inositol 1,4,5-trisphosphate 3-kinase B (Itpkb) controls survival, proliferation and cytokine production in mouse peripheral T cells (2013), Adv. Biol. Regul., 53, 39-50.
[Erneux 2016] Erneux, C.; Ghosh, S.; Koenig, S. Inositol(1,4,5)P3 3-kinase isoenzymes: catalytic properties and importance of targeting to F-actin to understand function (2016), Adv. Biol. Regul., 60, 135-143.
[Scoumanne 2016a] Scoumanne, A.; Molina-Ortiz, P.; Monteyne, D.; Perez-Morga, D.; Erneux, C.; Schurmans, S. Specific expression and function of inositol 1,4,5-trisphosphate 3-kinase C (ITPKC) in wild type and knock-out mice (2016), Adv. Biol. Regul., 62, 1-10.
[Schroeder 2013] Schroeder, D.; Rehbach, C.; Seyffarth, C.; Neuenschwander, M.; Kries, J.V.; Windhorst, S. Identification of a new membrane-permeable inhibitor against inositol-1,4,5-trisphosphate-3-kinase A (2013), Biochem. Biophys. Res. Commun., 439, 228-234.
[Stygelbout 2014] Stygelbout, V.; Leroy, K.; Pouillon, V.; Ando, K.; DAmico, E.; Jia, Y.; Luo, H.R.; Duyckaerts, C.; Erneux, C.; Schurmans, S.; Brion, J.P. Inositol trisphosphate 3-kinase B is increased in human Alzheimer brain and exacerbates mouse Alzheimer pathology (2014), Brain, 137, 537-552.
[Koester 2016] Koester, J.D.; Leggewie, B.; Blechner, C.; Brandt, N.; Fester, L.; Rune, G.; Schweizer, M.; Kindler, S.; Windhorst, S. Inositol-1,4,5-trisphosphate-3-kinase-A controls morphology of hippocampal dendritic spines (2016), Cell. Signal., 28, 83-90.
[Koenig 2015] Koenig, S.; Moreau, C.; Dupont, G.; Scoumanne, A.; Erneux, C. Regulation of NGF-driven neurite outgrowth by Ins(1,4,5)P3 kinase is specifically associated with the two isoenzymes Itpka and Itpkb in a model of PC12 cells (2015), FEBS J., 282, 2553-2569.
[Chung 2016a] Chung, S.; Kim, I.H.; Lee, D.; Park, K.; Kim, J.Y.; Lee, Y.K.; Kim, E.J.; Lee, H.W.; Choi, J.S.; Son, G.H.; Sun, W.; Shin, K.S.; Kim, H. The role of inositol 1,4,5-trisphosphate 3-kinase A in regulating emotional behavior and amygdala function (2016), Sci. Rep., 6, 23757.
[Scoumanne 2016b] Scoumanne, A.; Molina-Ortiz, P.; Monteyne, D.; Perez-Morga, D.; Erneux, C.; Schurmans, S. Specific expression and function of inositol 1,4,5-trisphosphate 3-kinase C (ITPKC) in wild type and knock-out mice (2016), Adv. Biol. Regul., 62, 1-10 .
[Windhorst 2017] Windhorst, S.; Song, K.; Gazdar, A.F. Inositol-1,4,5-trisphosphate 3-kinase-A (ITPKA) is frequently over-expressed and functions as an oncogene in several tumor types (2017), Biochem. Pharmacol., 137, 1-9 .
[Wei 2016] Wei, R.; Cao, G.; Deng, Z.; Su, J.; Cai, L. miR-140-5p attenuates chemotherapeutic drug-induced cell death by regulating autophagy through inositol 1,4,5-trisphosphate kinase 2 (IP3k2) in human osteosarcoma cells (2016), Biosci. Rep., 36, art:e00392 .
[Balabin 2016] Balabin, F.A.; Sveshnikova, A.N. Computational biology analysis of platelet signaling reveals roles of feedbacks through phospholipase C and inositol 1,4,5-trisphosphate 3-kinase in controlling amplitude and duration of calcium oscillations (2016), Mathr. Biosci., 276, 67-74 .
[Blechner 2020] Blechner, C.; Becker, L.; Fuchs, H.; Rathkolb, B.; Prehn, C.; Adler, T.; Calzada-Wack, J.; Garrett, L.; Gailus-Durner, V.; Morellini, F.; Conrad, S.; Hoelter, S.M.; Wolf, E.; Klopstock, T.; Adamski, J.; Busch, D.; de Angelis, M.H.; Schmeisser, M.J.; Windhorst, S. Physiological relevance of the neuronal isoform of inositol-1,4,5-trisphosphate 3-kinases in mice (2020), Neurosci. Lett., 735, 135206 .
[Choi 2018] Choi, B.; Lee, H.W.; Mo, S.; Kim, J.Y.; Kim, H.W.; Rhyu, I.J.; Hong, E.; Lee, Y.K.; Choi, J.S.; Kim, C.H.; Kim, H. Inositol 1,4,5-trisphosphate 3-kinase A overexpressed in mouse forebrain modulates synaptic transmission and mGluR-LTD of CA1 pyramidal neurons (2018), PLoS ONE, 13, e0193859 .
[Chung 2016b] Chung, S.; Kim, I.H.; Lee, D.; Park, K.; Kim, J.Y.; Lee, Y.K.; Kim, E.J.; Lee, H.W.; Choi, J.S.; Son, G.H.; Sun, W.; Shin, K.S.; Kim, H. The role of inositol 1,4,5-trisphosphate 3-kinase A in regulating emotional behavior and amygdala function (2016), Sci. Rep., 6, 23757 .